Rock1 (Rho-associated coiled-coil containing protein kinase 1)
Rattus norvegicus, PhosphoSitePlus kinase-substrate dataset

Notation: residue and position, then seven residues on each side, with modifiable residues in lower case

Substrates (6):
- Pard3 (par-3 family cell polarity regulator): T833 QsMSEKRtKQFSNAS (in vitro, human kinase)
- Irs1 (insulin receptor substrate 1): S635 yMPMsPKsVsAPQQI (in vivo); S302 TRRSRTEsITATsPA (in vivo); S632 NGDyMPMsPKsVsAP (in vivo)
- Tsc2 (TSC complex subunit 2): T1203 EILVRRPtGNTSWLM (in vitro); T1203 EILVRRPtGNTSWLM (in vivo, human kinase)
- Limk2 (LIM domain kinase 2): T505 SDRKKRYtVVGNPYW in PK_Tyr_Ser-Thr (in vivo)
- Myl9 (myosin light chain 9): S20 KRPQSAtsNVFAMFD (in vivo and in vitro, human kinase); T19 KKRPQSAtsNVFAMF (in vitro, human kinase)
- Ppp1r12a (protein phosphatase 1, regulatory subunit 12A): T855 PREKRRstGVSFWTQ (in vitro); T697 ARQSRRstQGVTLTD (in vivo and in vitro)
